# (2S)-3-sulfopropanediol dehydratase
EC 4.2.1.177
Class: Lyases > Carbon-oxygen lyases > Hydro-lyases
Systematic name: (2S)-2,3-dihydroxypropane-1-sulfonate hydro-lyase
Also called: hpfG (gene name); (S)-DHPS dehydratase

Reaction
- (2S)-2,3-dihydroxypropane-1-sulfonate = 3-oxopropane-1-sulfonate + H2O

Reactions in KEGG
- (2S)-2,3-Dihydroxypropane-1-sulfonate <=> 3-Oxopropane-1-sulfonate + H2O (R12762)

Substrates
- (2S)-2,3-dihydroxypropane-1-sulfonate

Products
- 3-oxopropane-1-sulfonate; H2O

Pathways
- Sulfoquinovose metabolism (ec00566)

Comment
- The enzyme, characterized from the bacterium Klebsiella oxytoca, participates in (2S)-2,3-dihydroxypropane-1-sulfonate degradation. The active form of the enzyme contains a glycyl radical that is generated by a dedicated activating enzyme via chemistry involving S-adenosyl-L-methionine (AdoMet) and a [4Fe-4S] cluster.

Orthologs
- (2S)-3-sulfopropanediol dehydratase (hpfG, K25255)

History
- EC 4.2.1.177 created 2021

References
- Liu J et al. Two radical-dependent mechanisms for anaerobic degradation of the globally abundant organosulfur compound dihydroxypropanesulfonate. Proc Natl Acad Sci U S A 117:15599-15608 (2020) PMID:32571930
